HXT9 (SGD:S000003755)
GO-CAM causal activity model. Organism: Saccharomyces cerevisiae S288C.

Annotated activities:
- HXT9 has D-glucose transmembrane transporter activity [mutant phenotype: PMID 10618490]
- HXT9 has fructose transmembrane transporter activity [mutant phenotype: PMID 10618490]
- HXT9 has galactose transmembrane transporter activity [mutant phenotype: PMID 10618490]
- HXT9 has mannose transmembrane transporter activity [mutant phenotype: PMID 10618490]
- HXT9 acts in hexose transmembrane transport [mutant phenotype: PMID 10618490]
Other statements:
- HXT9 (located in cell periphery) [high throughput direct assay: PMID 26928762]
- HXT9 (located in fungal-type vacuole) [high throughput direct assay: PMID 26928762]